RHEA:86415: dopamine + a fatty acyl-CoA = an N-(fatty acyl)-dopamine + CoA + H(+)

Left side:
- dopamine [dopaminium(1+)]: CHEBI:59905; formula C8H12NO2, charge 1; SMILES [NH3+]CCc1ccc(O)c(O)c1
- a fatty acyl-CoA [fatty acyl-CoA(4−)]: CHEBI:77636; formula C22H31N7O17P3SR, charge -4; SMILES *C(=O)SCCNC(=O)CCNC(=O)[C@H](O)C(C)(C)COP(=O)([O-])OP(=O)([O-])OC[C@H]1O[C@@H](n2cnc3c(N)ncnc32)[C@H](O)[C@@H]1OP(=O)([O-])[O-]
Right side:
- an N-(fatty acyl)-dopamine [N-(fatty acyl)-dopamine]: CHEBI:157740; formula C9H10NO3R, charge 0; SMILES *C(=O)NCCc1ccc(O)c(O)c1
- CoA [coenzyme A(4−)]: CHEBI:57287; formula C21H32N7O16P3S, charge -4; SMILES CC(C)(COP(=O)([O-])OP(=O)([O-])OC[C@H]1O[C@@H](n2cnc3c(N)ncnc32)[C@H](O)[C@@H]1OP(=O)([O-])[O-])[C@@H](O)C(=O)NCCC(=O)NCCS
- H(+) [hydron]: CHEBI:15378; formula H, charge 1; SMILES [H+]
Reaction SMILES (left to right): [NH3+]CCC1=CC=C(O)C(O)=C1.*C(=O)SCCNC(=O)CCNC(=O)[C@H](O)C(C)(C)COP(=O)([O-])OP(=O)([O-])OC[C@H]1O[C@@H](N2C=NC3=C2N=CN=C3N)[C@H](O)[C@@H]1OP(=O)([O-])[O-]>>*C(=O)NCCC1=CC(O)=C(O)C=C1.CC(C)(COP(=O)([O-])OP(=O)([O-])OC[C@H]1O[C@@H](N2C=NC3=C2N=CN=C3N)[C@H](O)[C@@H]1OP(=O)([O-])[O-])[C@@H](O)C(=O)NCCC(=O)NCCS.[H+]
Status: approved, chemically balanced.
General form of 2 reaction(s):
- dopamine + hexadecanoyl-CoA = N-hexadecanoyl-dopamine + CoA + H(+) (RHEA:51376)
- dopamine + (9Z)-octadecenoyl-CoA = N-(9Z-octadecanoyl)-dopamine + CoA + H(+) (RHEA:51380)

Literature: PMID:24444601
